MNXR206375: reaction in the MetaNetX namespace

Reaction: 1-phosphatidyl-1D-myo-inositol 4-phosphate(3-) + H(+) + ADP = 1-phosphatidyl-1D-myo-inositol(1-) + ATP
Mass and charge balanced.
Compounds:
- 1-phosphatidyl-1D-myo-inositol 4-phosphate(3-) (MNXM1564052; vmhM:pail4p_hs), C11H15O16P2*2, charge -3, SMILES [*]C(=O)OC[C@H](COP(=O)([O-])O[C@H]1[C@H](O)[C@@H](O)[C@H](OP(=O)([O-])[O-])[C@@H](O)[C@H]1O)OC([*])=O
- H(+) (MNXM1; mnx:PROTON), H, charge 1, SMILES [H+]
- ADP (MNXM40333; chebi:456216), C10H12N5O10P2, charge -3, SMILES NC1=NC=NC2=C1N=CN2[C@@H]1O[C@H](COP(=O)([O-])OP(=O)([O-])[O-])[C@@H](O)[C@H]1O
- 1-phosphatidyl-1D-myo-inositol(1-) (MNXM1564054; vmhM:pail_hs), C11H16O13P*2, charge -1, SMILES [*]C(=O)OC[C@H](COP(=O)([O-])O[C@@H]1[C@H](O)[C@H](O)[C@@H](O)[C@H](O)[C@H]1O)OC([*])=O
- ATP (MNXM3; chebi:30616), C10H12N5O13P3, charge -4, SMILES NC1=NC=NC2=C1N=CN2[C@@H]1O[C@H](COP(=O)([O-])OP(=O)([O-])OP(=O)([O-])[O-])[C@@H](O)[C@H]1O

The same reaction in each source database:
- VMH PIK4: ATP + 1-phosphatidyl-1D-myo-inositol(1-) => h + ADP + 1-phosphatidyl-1D-myo-inositol 4-phosphate(3-)
- VMH PIK4n: ATP + 1-phosphatidyl-1D-myo-inositol(1-) => h + ADP + 1-phosphatidyl-1D-myo-inositol 4-phosphate(3-)
